DMAP (cpd17040) in ModelSEED biochemistry

formula C5H9O4P, charge -2, mass 164.0; SMILES CC(C)=CCOP(=O)([O-])[O-]; InChIKey MQCJHQBRIPSIKA-UHFFFAOYSA-L

Synonyms: 3,3-dimethylallyl phosphate; 3-methylbut-2-en-1-yl phosphate; Dimethylallyl phosphate; dimethylallyl phosphate; prenyl phosphate; prenyl phosphate dianion

MetaCyc CPD-14332; ChEBI 88052

Formed in:
- Isopentenyl phosphate <=> DMAP (rxn13773, EC 5.3.3.2)
- ATP + Prenol <=> ADP + H+ + DMAP (rxn44243)
- H2O + DMAPP => Phosphate + H+ + DMAP (rxn56936)
Consumed in:
- DMAP <=> Phosphate + Isoprene (rxn13774, EC 4.2.3.27)
- FMNH2 + DMAP <=> Phosphate + 3,3,4,5-tetramethyl-7-[(2S,3S,4R)-2,3,4-trihydroxy-5-(phosphonatooxy)pentyl]-2,3-dihydro-1H,7H-naphtho[1,8-fg]pteridine-9,11(8H,10H)-dione (rxn46694, EC 2.5.1.129)
- FMNH2 + DMAP <=> Phosphate + prenyl-FMNH2 (rxn50716)
- ATP + DMAP <=> ADP + DMAPP (rxn59674)